CXCL16
Type: protein
Organism: Homo sapiens
Identifier: Q9H2A7
Protein name: C-X-C motif chemokine 16

Curated causal relations that act on it:
- hsa-miR-451a (microRNA) represses the expression of CXCL16 by post transcriptional regulation.
  Evidence (PMID 25391425; Homo sapiens, SAOS-2 cell): Our data reveal a downregulated expression of miR-451 in osteosarcoma tissues, which is inversely associated with CXCL16 levels. These observations demonstrated that miR-451 may play an important role in tumor growth and metastasis in osteosarcoma.